Pathway: pyridoxal 5'-phosphate salvage
Organism: Pseudomonas syringae pv. syringae (strain B728a)

Class: Cofactor metabolism

Sub-pathway: pyridoxal 5'-phosphate from pyridoxal
Step 1 of 1: Pyridoxal kinase PdxY, gene pdxY (Psyr_5070), UniProt Q4ZL75, EC 2.7.1.35
  pyridoxal + ATP = pyridoxal 5'-phosphate + ADP + H(+) [RHEA:10224]
  Cofactors: Mg(2+)
  Function: Pyridoxal kinase involved in the salvage pathway of pyridoxal 5'-phosphate (PLP). Catalyzes the phosphorylation of pyridoxal to PLP.
  Evidence for the pathway: by sequence model

Sub-pathway: pyridoxal 5'-phosphate from pyridoxamine 5'-phosphate
Step 1 of 1: Pyridoxine/pyridoxamine 5'-phosphate oxidase, gene pdxH (Psyr_3853), UniProt Q4ZPN9, EC 1.4.3.5
  pyridoxamine 5'-phosphate + O2 + H2O = pyridoxal 5'-phosphate + H2O2 + NH4(+) [RHEA:15817]
  pyridoxine 5'-phosphate + O2 = pyridoxal 5'-phosphate + H2O2 [RHEA:15149]
  Cofactors: FMN
  Function: Catalyzes the oxidation of either pyridoxine 5'-phosphate (PNP) or pyridoxamine 5'-phosphate (PMP) into pyridoxal 5'-phosphate (PLP).
  Evidence for the pathway: by sequence model

Sub-pathway: pyridoxal 5'-phosphate from pyridoxine 5'-phosphate
Step 1 of 1: Pyridoxine/pyridoxamine 5'-phosphate oxidase, gene pdxH (Psyr_3853), UniProt Q4ZPN9, EC 1.4.3.5
  pyridoxamine 5'-phosphate + O2 + H2O = pyridoxal 5'-phosphate + H2O2 + NH4(+) [RHEA:15817]
  pyridoxine 5'-phosphate + O2 = pyridoxal 5'-phosphate + H2O2 [RHEA:15149]
  Cofactors: FMN
  Function: Catalyzes the oxidation of either pyridoxine 5'-phosphate (PNP) or pyridoxamine 5'-phosphate (PMP) into pyridoxal 5'-phosphate (PLP).
  Evidence for the pathway: by sequence model
